Pathway figure: Progress of Programmed Cell Death in Steroid‐Induced Osteonecrosis of the Femoral Head
Paper: Progress of Programmed Cell Death in Steroid‐Induced Osteonecrosis of the Femoral Head. Zhi Kong, et al. Orthop Surg. 2026 Jan;18(1). PMC12796964, F1
Text mining of the figure suggests these Homo sapiens genes: RIPK1, RIPK3, NLRP3, GSDMD, PNP, SLC2A1, MTF1, PDHB, DLD, BNIP3, GPX4, GDF15, BTRC

Caption: Pathogenic factors and treatment of the PCD pathway in SONFH
